Pathway figure: Simplified schematic version of the epidermal growth factor receptor (EGFR) signaling cascade
Paper: The Role of Oncogenes in Gastrointestinal Cancer. Emmanouil P. Pappou, et al. Gastrointest Cancer Res. 2010 Nov-Dec;(Suppl 1):S2-S15. PMC3047044, F1
Automatic matches of the figure's words to Homo sapiens gene names (unchecked): EGF, TGFA, EGFR, GRB2, BRAF

Caption: Simplified schematic version of the epidermal growth factor receptor (EGFR) signaling cascade. Stimulation of EGFR by ligands such as epidermal growth factor (EGF) or transforming growth factor-α (TGF-α) results in dimerization and phosphorylation of the receptor. This triggers activation of K-ras through the small adaptor proteins Grb2 and Sos. K-ras functions as the central distributor of the signal via both phospho-inositol kinases (P3K) and BRAF. PI3K inhibits apoptosis through AKT activation, while BRAF stimulates cell growth and proliferation through the mitogen-activated protein kinase (MAPK) pathway. The BRAF kinase is downstream of K-ras, and this explains why wild-type status of both K-ras and BRAF are necessary for EGFR blockade to work.
